4-imidazolone-5-propanoate (cpd40934) in ModelSEED biochemistry

formula C6H7N2O3, charge -1; SMILES O=C([O-])CCC1N=CNC1=O; InChIKey HEXMLHKQVUFYME-UHFFFAOYSA-M

Synonyms: 3-(4-oxo-4,5-dihydro-1H-imidazol-3-ium-5-id-5-yl)propanoate

ChEBI 77893

Formed in:
- H2O + Urocanate => 4-imidazolone-5-propanoate (rxn48809)
Consumed in:
- H2O + 4-imidazolone-5-propanoate <=> N-Formimino-L-glutamate (rxn49561)